# Nitrite extrusion protein 1 (narK, b1223, UniProt P10903); also called Nitrite facilitator 1

Organism: Escherichia coli K-12 MG1655
Location: Cell inner membrane; Multi-pass membrane protein
General function: Involved in transmembrane transport
Specific function: Involved in excretion of nitrite produced by the dissimilatory reduction of nitrate

## Reactions
Nitrate => Nitrate (PW_R002424)
Nitrite => Nitrite (PW_R002425)

## Metabolites
Hydrogen ion; Nitrate; Nitrite

## Gene Ontology
Component: cell part; integral to membrane; intrinsic to membrane; membrane part
Function: anion transmembrane transporter activity; inorganic anion transmembrane transporter activity; ion transmembrane transporter activity; substrate-specific transmembrane transporter activity; transmembrane transporter activity; transporter activity
Process: anion transport; establishment of localization; inorganic anion transport; ion transport; transmembrane transport; transport

## References
PMID 9278503, PMID 15919996, PMID 16738553, PMID 2657652, PMID 2668029, PMID 8905232